Pathway figure: Parallels between gradient decoding in yeast and motile cells
Paper: Orientation of cell polarity by chemical gradients. Debraj Ghose, et al. Annu Rev Biophys. ;51:431-451. PMC9549416, F6
Possible Homo sapiens genes, matched automatically to the figure's text: SUCLG2, GNB1, GNB2, GNB3, GNB4, GNB5, FZD4, NMUR1, LPAR3, LGR6, MRGPRX3, MRGPRX4, GPR151, OXER1, GPRC6A, MRGPRX1, VN1R17P, GPR166P, GRM1, GRM2, GRM3, GRM4, GRM5, GRM6, GRM7, GRM8, CASR, GABBR1, GABBR2, GPR156, GPR158, GPR179, GPRC5A, GPRC5B, GPRC5C, GPRC5D, RRM2, ACTA1, ACTA2, ACTB, ACTC1, ACTG1, ACTG2

Caption: A) In yeasts, a self-organizing polarity circuit centered on Cdc42 assembles a polarity site via positive feedback, and makes it mobile via negative feedback (R, repressor). Pheromone sensing by GPCRs impacts Cdc42 location primarily by a single pathway that recruits GEF to sites with bound receptors. Cdc42 orients actin cables that deliver vesicles, which both perturb Cdc42 (enhancing mobility) and deliver new receptors (enabling local sensing of pheromone). B) In motile cells, complex excitable signaling and cytoskeletal circuits (F, self-reinforcing “front” factors; R, repressors of F that can create local “refractory” state) generate spontaneous locomotion. GPCR sensing displays adaptation and has been simplified as a Local Excitation/Global Inhibition (LEGI) incoherent feedforward loop (E, excitation factors; I, inhibition factors; RR, response regulators that integrate E and I). A memory module, also simplified as an incoherent feedforward loop (factors as in LEGI), endows cells with directional persistence. C) Generalized roles for positive feedback in generating a polarized front, and for negative feedback in destabilizing the position of the front, enabling relocation to track a gradient.
